Clustering-based subsystems

ModelSEED model template for microbial. Each reaction is followed by the functional roles that bring it into a model.

H2O + Methanamine => NH3 + Formaldehyde + 2 H+ (rxn00431; conditional)
  requires: Methylamine dehydrogenase heavy chain precursor (EC 1.4.99.3) OR Methylamine dehydrogenase light chain precursor (EC 1.4.99.3)
Pyrroloquinoline-quinone + Methanol => Formaldehyde + PQQH2 (rxn00847; conditional)
  requires: Methanol dehydrogenase large subunit protein (EC 1.1.99.8)
Acetyl-CoA + Maltose => CoA + Acetyl-maltose (rxn01133; conditional)
  requires: Maltose O-acetyltransferase (EC 2.3.1.79)
H+ + Tartrate => CO2 + Glycerate (rxn01285; conditional)
  requires: Tartrate decarboxylase (EC 4.1.1.73) AND D-malic enzyme (EC 1.1.1.83)
Isopentenyldiphosphate + Farnesyldiphosphate => PPi + trans,trans,cis-Geranylgeranyl diphosphate (rxn03843; conditional)
  requires: Undecaprenyl diphosphate synthase (EC 2.5.1.31)
4-methyl-3-hydroxy-hexanoyl-ACP <=> H2O + 4-methyl-trans-hex-2-enoyl-ACP (rxn05361; conditional)
  requires: (3R)-hydroxymyristoyl-[acyl carrier protein] dehydratase (EC 4.2.1.-)
6-methyl-3-hydroxy-octanoyl-ACP <=> H2O + 6-methyl-trans-oct-2-enoyl-ACP (rxn05365; conditional)
  requires: (3R)-hydroxymyristoyl-[acyl carrier protein] dehydratase (EC 4.2.1.-)
8-methyl-3-hydroxy-decanoyl-ACP <=> H2O + 8-methyl-trans-dec-2-enoyl-ACP (rxn05369; conditional)
  requires: (3R)-hydroxymyristoyl-[acyl carrier protein] dehydratase (EC 4.2.1.-)
10-methyl-3-hydroxy-dodecanoyl-ACP <=> H2O + 10-methyl-trans-dodec-2-enoyl-ACP (rxn05373; conditional)
  requires: (3R)-hydroxymyristoyl-[acyl carrier protein] dehydratase (EC 4.2.1.-)
12-methyl-3-hydroxy-tetra-decanoyl-ACP <=> H2O + 12-methyl-trans-tetra-dec-2-enoyl-ACP (rxn05377; conditional)
  requires: (3R)-hydroxymyristoyl-[acyl carrier protein] dehydratase (EC 4.2.1.-)
14-methyl-3-hydroxy-hexa-decanoyl-ACP <=> H2O + 14-methyl-trans-hexa-dec-2-enoyl-ACP (rxn05381; conditional)
  requires: (3R)-hydroxymyristoyl-[acyl carrier protein] dehydratase (EC 4.2.1.-)
5-methyl-3-hydroxy-hexanoyl-ACP <=> H2O + 5-methyl-trans-hex-2-enoyl-ACP (rxn05386; conditional)
  requires: (3R)-hydroxymyristoyl-[acyl carrier protein] dehydratase (EC 4.2.1.-)
7-methyl-3-hydroxy-octanoyl-ACP <=> H2O + 7-methyl-trans-oct-2-enoyl-ACP (rxn05390; conditional)
  requires: (3R)-hydroxymyristoyl-[acyl carrier protein] dehydratase (EC 4.2.1.-)
9-methyl-3-hydroxy-decanoyl-ACP <=> H2O + 9-methyl-trans-dec-2-enoyl-ACP (rxn05394; conditional)
  requires: (3R)-hydroxymyristoyl-[acyl carrier protein] dehydratase (EC 4.2.1.-)
11-methyl-3-hydroxy-dodecanoyl-ACP <=> H2O + 11-methyl-trans-dodec-2-enoyl-ACP (rxn05398; conditional)
  requires: (3R)-hydroxymyristoyl-[acyl carrier protein] dehydratase (EC 4.2.1.-)
13-methyl-3-hydroxy-tetra-decanoyl-ACP <=> H2O + 13-methyl-trans-tetra-dec-2-enoyl-ACP (rxn05402; conditional)
  requires: (3R)-hydroxymyristoyl-[acyl carrier protein] dehydratase (EC 4.2.1.-)
15-methyl-3-hydroxy-hexa-decanoyl-ACP <=> H2O + 15-methyl-trans-hexa-dec-2-enoyl-ACP (rxn05406; conditional)
  requires: (3R)-hydroxymyristoyl-[acyl carrier protein] dehydratase (EC 4.2.1.-)
4-methyl-3-hydroxy-pentanoyl-ACP <=> H2O + 4-methyl-trans-pent-2-enoyl-ACP (rxn05411; conditional)
  requires: (3R)-hydroxymyristoyl-[acyl carrier protein] dehydratase (EC 4.2.1.-)
6-methyl-3-hydroxy-heptanoyl-ACP <=> H2O + 6-methyl-trans-hept-2-enoyl-ACP (rxn05415; conditional)
  requires: (3R)-hydroxymyristoyl-[acyl carrier protein] dehydratase (EC 4.2.1.-)
8-methyl-3-hydroxy-nonanoyl-ACP <=> H2O + 8-methyl-trans-non-2-enoyl-ACP (rxn05419; conditional)
  requires: (3R)-hydroxymyristoyl-[acyl carrier protein] dehydratase (EC 4.2.1.-)
10-methyl-3-hydroxy-undecanoyl-ACP <=> H2O + 10-methyl-trans-undec-2-enoyl-ACP (rxn05423; conditional)
  requires: (3R)-hydroxymyristoyl-[acyl carrier protein] dehydratase (EC 4.2.1.-)
12-methyl-3-hydroxy-tridecanoyl-ACP <=> H2O + 12-methyl-trans-tridec-2-enoyl-ACP (rxn05427; conditional)
  requires: (3R)-hydroxymyristoyl-[acyl carrier protein] dehydratase (EC 4.2.1.-)
14-methyl-3-hydroxy-pentadecanoyl-ACP <=> H2O + 14-methyl-trans-pentadec-2-enoyl-ACP (rxn05431; conditional)
  requires: (3R)-hydroxymyristoyl-[acyl carrier protein] dehydratase (EC 4.2.1.-)
3-Hydroxyoctodecanoyl-ACP <=> H2O + trans-Octodec-2-enoyl-ACP (rxn05462; conditional)
  requires: (3R)-hydroxymyristoyl-[acyl carrier protein] dehydratase (EC 4.2.1.-)
Glycine [outside] + H+ [outside] <=> Glycine [inside] + H+ [inside] (rxn05582; conditional)
  requires: Choline-glycine betaine transporter OR D-serine/D-alanine/glycine transporter OR D-alanine glycine permease DagA OR Putative alanine/glycine transport protein
Succinate [outside] + H+ [outside] <=> Succinate [inside] + H+ [inside] (rxn05654; conditional)
  requires: TRAP-type C4-dicarboxylate transport system, periplasmic component OR Anaerobic C4-dicarboxylate transporter DcuB OR C4-dicarboxylate transport protein OR C4-dicarboxylate transporter DcuC (TC 2.A.61.1.1)
H2O + FAD + D-Alanine <=> NH3 + Pyruvate + FADH2 (rxn08291; conditional)
  requires: D-amino acid dehydrogenase small subunit (EC 1.4.99.1)
H2O + Glycerophosphoglycerol => H+ + Glycerol-3-phosphate + Glycerol (rxn08669; conditional)
  requires: Glycerophosphoryl diester phosphodiesterase (EC 3.1.4.46) OR Glycerophosphoryl diester phosphodiesterase, periplasmic (EC 3.1.4.46)
Glycerol-3-phosphate + Dodecanoyl-ACP => ACP + 1-dodecanoyl-sn-glycerol 3-phosphate (rxn08546; conditional)
  requires: Glycerol-3-phosphate acyltransferase (EC 2.3.1.15) OR (Acyl-phosphate:glycerol-3-phosphate O-acyltransferase PlsY AND Phosphate:acyl-ACP acyltransferase PlsX)
H+ [inside] + 2 Cytochrome c3+ [inside] + mql7 [inside] <=> 3 H+ [outside] + 2 Cytochrome c2+ [inside] + Menaquinone 7 [inside] (rxn10044; conditional)
  requires: Menaquinone-cytochrome c reductase, cytochrome B subunit AND Menaquinone-cytochrome C reductase iron-sulfur subunit AND Menaquinone-cytochrome C oxidoreductase, cytochrome C subunit
Undecaprenyl-diphospho-N-acetylmuramoyl--N-acetylglucosamine-L-ala-D-glu-meso-2-6-diaminopimeloyl-D-ala-D-ala + Peptidoglycan polymer (n-1 subunits) <=> H+ + Bactoprenyl diphosphate + Peptidoglycan polymer (n subunits) (rxn10199; conditional)
  requires: Multimodular transpeptidase-transglycosylase (EC 2.4.1.129) (EC 3.4.-.-)
2 PPi + Dehydrosqualene => 2 Farnesyldiphosphate (rxn11684; conditional)
  requires: Dehydrosqualene synthase (EC 2.5.1.-)
O2 + 2-Octaprenyl-6-methoxyphenol => H2O + 2-Octaprenyl-6-methoxy-1,4-benzoquinone (rxn12224; conditional)
  requires: 2-octaprenyl-6-methoxyphenol hydroxylase (EC 1.14.13.-) OR Ubiquinone biosynthesis monooxgenase COQ6 (EC 1.14.13.-)
H2O [inside] + ATP [inside] + Putrescine [outside] => ADP [inside] + Phosphate [inside] + H+ [inside] + Putrescine [inside] (rxn05163; conditional)
  requires: Putrescine transport ATP-binding protein PotA (TC 3.A.1.11.1) AND Putrescine transport system permease protein potH (TC 3.A.1.11.2) AND Putrescine transport system permease protein potI (TC 3.A.1.11.2) AND Spermidine Putrescine ABC transporter permease component potC (TC_3.A.1.11.1) AND Spermidine Putrescine ABC transporter permease component PotB (TC 3.A.1.11.1) AND Putrescine transport ATP-binding protein potG (TC 3.A.1.11.2) AND ABC transporter, periplasmic spermidine putrescine-binding protein PotD (TC 3.A.1.11.1)
H2O [inside] + ATP [inside] + Putrescine [outside] => ADP [inside] + Phosphate [inside] + H+ [inside] + Putrescine [inside] (rxn05163; conditional)
  requires: spermidine/putrescine ABC transporter permease protein
H2O [inside] + ATP [inside] + Spermidine [outside] => ADP [inside] + Phosphate [inside] + H+ [inside] + Spermidine [inside] (rxn05175; conditional)
  requires: Putrescine transport ATP-binding protein PotA (TC 3.A.1.11.1) AND Putrescine transport system permease protein potH (TC 3.A.1.11.2) AND Putrescine transport system permease protein potI (TC 3.A.1.11.2) AND Spermidine Putrescine ABC transporter permease component potC (TC_3.A.1.11.1) AND Spermidine Putrescine ABC transporter permease component PotB (TC 3.A.1.11.1) AND Putrescine transport ATP-binding protein potG (TC 3.A.1.11.2) AND ABC transporter, periplasmic spermidine putrescine-binding protein PotD (TC 3.A.1.11.1)
H2O [inside] + ATP [inside] + Spermidine [outside] => ADP [inside] + Phosphate [inside] + H+ [inside] + Spermidine [inside] (rxn05175; conditional)
  requires: spermidine/putrescine ABC transporter permease protein
H+ [outside] + HYXN [outside] <=> H+ [inside] + HYXN [inside] (rxn05201; conditional)
  requires: Xanthine/uracil/thiamine/ascorbate permease family protein
H2O [inside] + ATP [inside] + Cu2+ [inside] => ADP [inside] + Phosphate [inside] + Cu2+ [outside] + H+ [inside] (rxn05528; conditional)
  requires: Copper-translocating P-type ATPase (EC 3.6.3.4)
H2O [inside] + ATP [inside] + Cu2+ [outside] => ADP [inside] + Phosphate [inside] + Cu2+ [inside] + H+ [inside] (rxn10481; conditional)
  requires: Copper-translocating P-type ATPase (EC 3.6.3.4)
H2O [inside] + ATP [inside] + Fe+2 [outside] => ADP [inside] + Phosphate [inside] + H+ [inside] + Fe+2 [inside] (rxn05555; conditional)
  requires: Similar to ferrous iron transporter protein B OR Ferrous iron transport protein B
H+ [outside] + Fumarate [outside] <=> H+ [inside] + Fumarate [inside] (rxn05561; conditional)
  requires: TRAP-type C4-dicarboxylate transport system, periplasmic component OR Anaerobic C4-dicarboxylate transporter DcuB OR C4-dicarboxylate transport protein OR C4-dicarboxylate transporter DcuC (TC 2.A.61.1.1)
H+ [outside] + BET [outside] <=> H+ [inside] + BET [inside] (rxn05579; conditional)
  requires: Choline-glycine betaine transporter OR Glycine betaine transporter OpuD
H+ [outside] + K+ [inside] <=> H+ [inside] + K+ [outside] (rxn05596; conditional)
  requires: Trk system potassium uptake protein TrkG OR Potassium uptake protein, integral membrane component, KtrB OR Potassium uptake protein, integral membrane component, KtrD OR Potassium uptake protein TrkH OR potassium uptake OR Trk system potassium uptake protein trkA OR Potassium uptake protein, integral membrane component, KtrA
Glycerol-3-phosphate + Myristoyl-ACP => ACP + 1-tetradecanoyl-sn-glycerol 3-phosphate (rxn08547; conditional)
  requires: Glycerol-3-phosphate acyltransferase (EC 2.3.1.15) OR (Acyl-phosphate:glycerol-3-phosphate O-acyltransferase PlsY AND Phosphate:acyl-ACP acyltransferase PlsX)
Glycerol-3-phosphate + Myristoyl-CoA => CoA + 1-tetradecanoyl-sn-glycerol 3-phosphate (rxn10203; conditional)
  requires: Glycerol-3-phosphate acyltransferase (EC 2.3.1.15) OR (Acyl-phosphate:glycerol-3-phosphate O-acyltransferase PlsY AND Phosphate:acyl-ACP acyltransferase PlsX)
2 H+ + Glycerol-3-phosphate + Tetradecenoyl-ACP => ACP + 1-tetradec-7-enoyl-sn-glycerol 3-phosphate (rxn08548; conditional)
  requires: Glycerol-3-phosphate acyltransferase (EC 2.3.1.15) OR (Acyl-phosphate:glycerol-3-phosphate O-acyltransferase PlsY AND Phosphate:acyl-ACP acyltransferase PlsX)
2 H+ + Glycerol-3-phosphate + Palmitoyl-ACP => ACP + 1-hexadecanoyl-sn-glycerol 3-phosphate (rxn08549; conditional)
  requires: Glycerol-3-phosphate acyltransferase (EC 2.3.1.15) OR (Acyl-phosphate:glycerol-3-phosphate O-acyltransferase PlsY AND Phosphate:acyl-ACP acyltransferase PlsX)
2 H+ + Glycerol-3-phosphate + Hexadecenoyl-ACP => ACP + 1-hexadec-9-enoyl-sn-glycerol 3-phosphate (rxn08550; conditional)
  requires: Glycerol-3-phosphate acyltransferase (EC 2.3.1.15) OR (Acyl-phosphate:glycerol-3-phosphate O-acyltransferase PlsY AND Phosphate:acyl-ACP acyltransferase PlsX)
H+ + Glycerol-3-phosphate + Octadecanoyl-ACP => ACP + 1-octadecanoyl-sn-glycerol 3-phosphate (rxn08551; conditional)
  requires: Glycerol-3-phosphate acyltransferase (EC 2.3.1.15) OR (Acyl-phosphate:glycerol-3-phosphate O-acyltransferase PlsY AND Phosphate:acyl-ACP acyltransferase PlsX)
Glycerol-3-phosphate + strcoa => CoA + 1-octadecanoyl-sn-glycerol 3-phosphate (rxn10204; conditional)
  requires: Glycerol-3-phosphate acyltransferase (EC 2.3.1.15) OR (Acyl-phosphate:glycerol-3-phosphate O-acyltransferase PlsY AND Phosphate:acyl-ACP acyltransferase PlsX)
2 H+ + Glycerol-3-phosphate + Octadecenoyl-ACP => ACP + 1-octadec-11-enoyl-sn-glycerol 3-phosphate (rxn08552; conditional)
  requires: Glycerol-3-phosphate acyltransferase (EC 2.3.1.15) OR (Acyl-phosphate:glycerol-3-phosphate O-acyltransferase PlsY AND Phosphate:acyl-ACP acyltransferase PlsX)
0.5 O2 [inside] + 2.5 H+ [inside] + Ubiquinol-8 [inside] => H2O [inside] + 2.5 H+ [outside] + Ubiquinone-8 [inside] (rxn10113; conditional)
  requires: Cytochrome O ubiquinol oxidase subunit II (EC 1.10.3.-) OR Cytochrome O ubiquinol oxidase subunit III (EC 1.10.3.-) OR Cytochrome O ubiquinol oxidase subunit IV (EC 1.10.3.-) OR Cytochrome O ubiquinol oxidase subunit I (EC 1.10.3.-) OR (Cytochrome d ubiquinol oxidase subunit II (EC 1.10.3.-) AND Cytochrome d ubiquinol oxidase subunit I (EC 1.10.3.-)) OR (Putative succinate dehydrogenase cytochrome b subunit AND Succinate dehydrogenase cytochrome b560 subunit AND Succinate dehydrogenase cytochrome b558 subunit AND Succinate dehydrogenase cytochrome b subunit AND Succinate dehydrogenase cytochrome b-556 subunit) OR (Ubiquinol-cytochrome-c reductase complex core protein 2, mitochondrial precursor (EC 1.10.2.2) AND Ubiquinol-cytochrome C reductase complex 6.4 kDa protein (EC 1.10.2.2) AND Ubiquinol-cytochrome C reductase complex 8.5 kDa protein (EC 1.10.2.2) AND Ubiquinol-cytochrome C reductase complex 7.2 kDa protein (EC 1.10.2.2) AND Ubiquinol-cytochrome C reductase complex 6.3 kDa protein (EC 1.10.2.2) AND Ubiquinol-cytochrome C reductase complex 14 kDa protein (EC 1.10.2.2) AND Ubiquinol-cytochrome C reductase iron-sulfur subunit (EC 1.10.2.2) AND Ubiquinol--cytochrome c reductase, cytochrome B subunit (EC 1.10.2.2) AND Ubiquinol-cytochrome C reductase complex core protein I, mitochondrial precursor (EC 1.10.2.2) AND Ubiquinol-cytochrome C reductase complex 11 kDa protein, mitochondrial precursor (EC 1.10.2.2)) OR (quinol oxidase polypeptide IV QoxD (EC:1.9.3.-) AND quinol oxidase polypeptide III QoxC (EC:1.9.3.-) AND quinol oxidase polypeptide I QoxB (EC:1.9.3.-) AND Transport ATP-binding protein CydC AND quinol oxidase polypeptide II QoxA (EC:1.9.3.-) AND Transport ATP-binding protein CydD)
NADH [inside] + 4.5 H+ [inside] + Ubiquinone-8 [inside] <=> NAD [inside] + 3.5 H+ [outside] + Ubiquinol-8 [inside] (rxn10122; conditional)
  requires: (NADH-quinone oxidoreductase subunit 15 (EC 1.6.99.5) AND NADH-quinone oxidoreductase chain F 2 (EC 1.6.99.5)) OR NADH oxidase (EC 1.6.99.3) OR (NAD(P)H-quinone oxidoreductase chain K (EC 1.6.5.2) AND NAD(P)H-quinone oxidoreductase subunit 3 (EC 1.6.5.2) AND NAD(P)H-quinone oxidoreductase chain 5 (EC 1.6.5.2) AND NAD(P)H-quinone oxidoreductase chain J (EC 1.6.5.2) AND NAD(P)H-quinone oxidoreductase chain H (EC 1.6.5.2) AND NAD(P)H-quinone oxidoreductase chain I (EC 1.6.5.2)) OR (NADH-ubiquinone oxidoreductase chain C (EC 1.6.5.3) AND NADH-ubiquinone oxidoreductase chain M (EC 1.6.5.3) AND NADH ubiquinone oxidoreductase chain A (EC 1.6.5.3) AND NADH-ubiquinone oxidoreductase chain H (EC 1.6.5.3) AND NADH-ubiquinone oxidoreductase chain D (EC 1.6.5.3) AND NADH-ubiquinone oxidoreductase chain F (EC 1.6.5.3) AND NADH-ubiquinone oxidoreductase chain B (EC 1.6.5.3) AND NADH-ubiquinone oxidoreductase chain J (EC 1.6.5.3) AND NADH-ubiquinone oxidoreductase chain K (EC 1.6.5.3) AND NADH-ubiquinone oxidoreductase chain N (EC 1.6.5.3) AND NADH-ubiquinone oxidoreductase chain I (EC 1.6.5.3) AND NADH-ubiquinone oxidoreductase chain E (EC 1.6.5.3) AND NADH-ubiquinone oxidoreductase chain L (EC 1.6.5.3) AND NADH-ubiquinone oxidoreductase chain G (EC 1.6.5.3))
H+ + Glycerol-3-phosphate + Palmitoyl-CoA => CoA + 1-hexadecanoyl-sn-glycerol 3-phosphate (rxn10202; conditional)
  requires: Glycerol-3-phosphate acyltransferase (EC 2.3.1.15) OR (Acyl-phosphate:glycerol-3-phosphate O-acyltransferase PlsY AND Phosphate:acyl-ACP acyltransferase PlsX)
Glycerol-3-phosphate + fa11coa => CoA + 1-isoheptadecanoyl-sn-glycerol 3-phosphate (rxn10205; conditional)
  requires: Glycerol-3-phosphate acyltransferase (EC 2.3.1.15) OR (Acyl-phosphate:glycerol-3-phosphate O-acyltransferase PlsY AND Phosphate:acyl-ACP acyltransferase PlsX)
Glycerol-3-phosphate + fa12coa => CoA + 1-anteisoheptadecanoyl-sn-glycerol 3-phosphate (rxn10206; conditional)
  requires: Glycerol-3-phosphate acyltransferase (EC 2.3.1.15) OR (Acyl-phosphate:glycerol-3-phosphate O-acyltransferase PlsY AND Phosphate:acyl-ACP acyltransferase PlsX)
Glycerol-3-phosphate + fa1coa => CoA + 1-isotetradecanoyl-sn-glycerol 3-phosphate (rxn10207; conditional)
  requires: Glycerol-3-phosphate acyltransferase (EC 2.3.1.15) OR (Acyl-phosphate:glycerol-3-phosphate O-acyltransferase PlsY AND Phosphate:acyl-ACP acyltransferase PlsX)
Glycerol-3-phosphate + fa3coa => CoA + 1-isopentadecanoyl-sn-glycerol 3-phosphate (rxn10208; conditional)
  requires: Glycerol-3-phosphate acyltransferase (EC 2.3.1.15) OR (Acyl-phosphate:glycerol-3-phosphate O-acyltransferase PlsY AND Phosphate:acyl-ACP acyltransferase PlsX)
Glycerol-3-phosphate + fa4coa => CoA + 1-anteisopentadecanoyl-sn-glycerol 3-phosphate (rxn10209; conditional)
  requires: Glycerol-3-phosphate acyltransferase (EC 2.3.1.15) OR (Acyl-phosphate:glycerol-3-phosphate O-acyltransferase PlsY AND Phosphate:acyl-ACP acyltransferase PlsX)
Glycerol-3-phosphate + fa6coa => CoA + 1-isohexadecanoyl-sn-glycerol 3-phosphate (rxn10210; conditional)
  requires: Glycerol-3-phosphate acyltransferase (EC 2.3.1.15) OR (Acyl-phosphate:glycerol-3-phosphate O-acyltransferase PlsY AND Phosphate:acyl-ACP acyltransferase PlsX)
Cytidine [outside] + Na+ [outside] <=> Cytidine [inside] + Na+ [inside] (rxn10857; conditional)
  requires: Probable pyrimidine nucleoside transport protein associated with pseudouridine catabolism
Thymidine [outside] + Na+ [outside] <=> Thymidine [inside] + Na+ [inside] (rxn10892; conditional)
  requires: Probable pyrimidine nucleoside transport protein associated with pseudouridine catabolism
Uridine [outside] + Na+ [outside] <=> Uridine [inside] + Na+ [inside] (rxn10895; conditional)
  requires: Probable pyrimidine nucleoside transport protein associated with pseudouridine catabolism